Relations of Homo sapiens SEMA3A in Comparative Toxicogenomics Database, through Pathway Commons
Pathway Commons computed the links between genes from records about chemicals. Many just mean that two genes share a chemical or a treatment in the cited papers.

SEMA3A changes the state of PTK2 [PMID 30236763].
SEMA3A has its expression controlled by NOG [PMID 27188386]; TGFB1 [PMID 30165855].
SEMA3A is affected by 17beta-estradiol [PMID 20823114, 21185374, 30165855]; 2-palmitoylglycerol [PMID 37199045]; 5-azacytidine [PMID 20823114]; 5-fluorouracil [PMID 16510598]; Arsenic [PMID 25304211]; Arsenic Trioxide [PMID 26705709]; Dasatinib [PMID 20579391]; N(alpha)-methyl-L-tryptophan [PMID 31054353]; S-(1,2-dichlorovinyl)-L-cysteine [PMID 33725128, 35811015]; aflatoxin B1 [PMID 27153756]; aristolochic acid A [PMID 33212167]; atrazine [PMID 18585445]; benzo[a]pyrene [PMID 27901495]; bisphenol F [PMID 31601247]; bucladesine [PMID 20823114]; cadmium atom [PMID 21120746, 35301059]; chromium(6+) [PMID 30236763]; copper(II) sulfate [PMID 19549813]; crocidolite asbestos [PMID 25351596]; cyclosporin A [PMID 20106945]; deoxynivalenol [PMID 26763390]; dorsomorphin [PMID 27188386]; doxorubicin [PMID 29803840]; endosulfan [PMID 30090376]; lipopolysaccharide [PMID 35811015].
SEMA3A is affected by medroxyprogesterone acetate [PMID 20823114]; methotrexate [PMID 21678067]; methylmercury chloride [PMID 28001369]; paracetamol [PMID 26690555]; potassium chromate [PMID 22714537]; raloxifene hydrochloride [PMID 21185374]; rotenone [PMID 29955902]; sirolimus [PMID 30236763]; sodium arsenite [PMID 25879800]; sodium dodecyl sulfate [PMID 31734321]; sunitinib [PMID 31533062]; temozolomide [PMID 31758290]; trichostatin A [PMID 15901671, 24935251, 26272509, 27188386]; urethane [PMID 28818685]; valproic acid [PMID 15901671, 22045034, 23179753, 25979313, 26272509, 27188386 and 1 more]; vorinostat [PMID 27188386].